RHEA:66196: tryptamine + acetyl-CoA = N-acetyltryptamine + CoA + H(+)

Left side:
- tryptamine [tryptaminium]: CHEBI:57887; formula C10H13N2, charge 1; SMILES [NH3+]CCc1c[nH]c2ccccc12
- acetyl-CoA [acetyl-CoA(4−)]: CHEBI:57288; formula C23H34N7O17P3S, charge -4; SMILES CC(=O)SCCNC(=O)CCNC(=O)[C@H](O)C(C)(C)COP(=O)([O-])OP(=O)([O-])OC[C@H]1O[C@@H](n2cnc3c(N)ncnc32)[C@H](O)[C@@H]1OP(=O)([O-])[O-]
Right side:
- N-acetyltryptamine: CHEBI:55515; formula C12H14N2O, charge 0; SMILES CC(=O)NCCc1c[nH]c2ccccc12
- CoA [coenzyme A(4−)]: CHEBI:57287; formula C21H32N7O16P3S, charge -4; SMILES CC(C)(COP(=O)([O-])OP(=O)([O-])OC[C@H]1O[C@@H](n2cnc3c(N)ncnc32)[C@H](O)[C@@H]1OP(=O)([O-])[O-])[C@@H](O)C(=O)NCCC(=O)NCCS
- H(+) [hydron]: CHEBI:15378; formula H, charge 1; SMILES [H+]
Reaction SMILES (left to right): [NH3+]CCC1=CNC2=C1/C=C\C=C/2.CC(=O)SCCNC(=O)CCNC(=O)[C@H](O)C(C)(C)COP(=O)([O-])OP(=O)([O-])OC[C@H]1O[C@@H](N2C=NC3=C2N=CN=C3N)[C@H](O)[C@@H]1OP(=O)([O-])[O-]>>CC(=O)NCCC1=CN/C2=C\C=C/C=C\12.CC(C)(COP(=O)([O-])OP(=O)([O-])OC[C@H]1O[C@@H](N2C=NC3=C2N=CN=C3N)[C@H](O)[C@@H]1OP(=O)([O-])[O-])[C@@H](O)C(=O)NCCC(=O)NCCS.[H+]
Status: approved, chemically balanced.
Gene Ontology function: GO:0004059 aralkylamine N-acetyltransferase activity
Specific form of: a 2-arylethylamine + acetyl-CoA = an N-acetyl-2-arylethylamine + CoA + H(+) (RHEA:20497)

Enzymes curated in Swiss-Prot (15 proteins, 12 organisms):
- Bos taurus (Bovine): AANAT, Serotonin N-acetyltransferase (O02785; experimental; PMID:10036306)
- Drosophila melanogaster (Fruit fly): speck, Arylalkylamine N-acetyltransferase 1 (Q94521; experimental; PMID:22716280, PMID:25406072); AANATL2, Arylalkylamine N-acetyltransferase-like 2 (Q9VMG0; physiological direction left-to-right; experimental; PMID:26476413); AANATL7, Arylalkylamine N-acetyltransferase-like 7 (Q9W4Y1; physiological direction left-to-right; experimental; PMID:25850002)
- Homo sapiens (Human): AANAT, Serotonin N-acetyltransferase (Q16613; experimental; PMID:10722724, PMID:11313340)
- Macaca mulatta (Rhesus macaque): AANAT, Serotonin N-acetyltransferase (O97756; experimental; PMID:12364461)
- Oryza sativa subsp. japonica (Rice): SNAT1, Serotonin N-acetyltransferase 1, chloroplastic (Q5KQI6; physiological direction left-to-right; experimental; PMID:27121038); SNAT2, Serotonin N-acetyltransferase 2, chloroplastic (Q6Z1Y6; physiological direction left-to-right; experimental; PMID:27121038)
- Ovis aries (Sheep): AANAT, Serotonin N-acetyltransferase (Q29495; experimental; PMID:11313340, PMID:11884405)
- Saccharomyces cerevisiae (strain ATCC 204508 / S288c) (Baker's yeast): IAT4, Indolamine N-acetyltransferase 4 (Q04170; physiological direction left-to-right; experimental; PMID:40344241)
- Gallus gallus (Chicken): AANAT, Serotonin N-acetyltransferase (P79774; by similarity)
- Mesocricetus auratus (Golden hamster): AANAT, Serotonin N-acetyltransferase (Q9R0A9; by similarity)
- Mus musculus (Mouse): Aanat, Serotonin N-acetyltransferase (O88816; by similarity)
- Pan troglodytes (Chimpanzee): AANAT, Serotonin N-acetyltransferase (Q5IS55; by similarity)
- Rattus norvegicus (Rat): Aanat, Serotonin N-acetyltransferase (Q64666; by similarity)

Literature: PMID:22998587, PMID:25406072, PMID:27121038
